Riboflavin biosynthesis in Acidithiobacillus ferrooxidans (strain ATCC 53993 / BNL-5-31) (Leptospirillum ferrooxidans (ATCC 53993))

Class: Cofactor biosynthesis

Sub-pathway: riboflavin from 2-hydroxy-3-oxobutyl phosphate and 5-amino-6-(D-ribitylamino)uracil
Step 1 of 2: 6,7-dimethyl-8-ribityllumazine synthase, gene ribH (Lferr_0476), UniProt B5ELV8, EC 2.5.1.78
  (2S)-2-hydroxy-3-oxobutyl phosphate + 5-amino-6-(D-ribitylamino)uracil = 6,7-dimethyl-8-(1-D-ribityl)lumazine + phosphate + 2 H2O + H(+) [RHEA:26152]
  Function: Catalyzes the formation of 6,7-dimethyl-8-ribityllumazine by condensation of 5-amino-6-(D-ribitylamino)uracil with 3,4-dihydroxy-2-butanone 4-phosphate. This is the penultimate step in the biosynthesis of riboflavin.
  Evidence for the pathway: by sequence model
